Protein: CD5 (CD5 molecule)
Species: Homo sapiens
Database: PhosphoSitePlus regulatory sites
Protein type: Cell surface; Membrane protein, integral
UniProt: P06127

Modified sites with a known effect (3):
- T434 phosphorylation: MSFHRNHtATVRSHA | function: activity, induced; receptor internalization, altered | PMID 11123317
- T436 phosphorylation: FHRNHTAtVRSHAEN | function: activity, induced; receptor internalization, altered | PMID 11123317
- Y453 phosphorylation: ASHVDNEySQPPRNS | function: activity, induced | note: phosphorylation of Y453 is essential for CD5 functions, including inhibition of the BCR-induced calcium response, inhibition of Akt translocation, inhibition of IL-2 production. | PMID 11751967
